DBNL (Homo sapiens): relations recorded in PhosphoSitePlus

DBNL has its phosphorylation controlled by AKT1 [PMID 16964243, 17287340, 18669648, 19362540, 19413330, 19664994 and 45 more]; ZAP70 [PMID 14557276, 20736484].